KAT7 (Homo sapiens): relations recorded in PhosphoSitePlus

KAT7 has its phosphorylation controlled by CDK1 [PMID 16964243, 18250300, 18669648, 19413330, 19664994, 19664995 and 27 more]; CDK2 [PMID 16964243, 18250300, 18669648, 19413330, 19664994, 19664995 and 27 more]; PLK1 [PMID 17525332, 18250300, 18669648, 19413330, 19651622, 19664995 and 30 more]; PRKD1 [PMID 21406692, 21659604, 21983960, 33014433, 34535630].